Type: small molecule
Organism: Homo sapiens

Targets:
1. [this small molecule] up-regulates the quantity of IMP (small molecule) as its precursor. PMID 33179964

Regulator: 5-formamido-1-(5-phospho-D-ribosyl)imidazole-4-carboxamide(2-)
Identifier: CHEBI:58467